Pathway: UDP-N-acetyl-alpha-D-glucosamine biosynthesis
Organism: Brevibacillus brevis (strain 47 / JCM 6285 / NBRC 100599)

Class: Nucleotide-sugar biosynthesis

Sub-pathway: N-acetyl-alpha-D-glucosamine 1-phosphate from alpha-D-glucosamine 6-phosphate (route II)
Step 2 of 2: Bifunctional protein GlmU, gene glmU (BBR47_00980), UniProt C0ZHD4, EC 2.7.7.23, 2.3.1.157
  alpha-D-glucosamine 1-phosphate + acetyl-CoA = N-acetyl-alpha-D-glucosamine 1-phosphate + CoA + H(+) [RHEA:13725]
  N-acetyl-alpha-D-glucosamine 1-phosphate + UTP + H(+) = UDP-N-acetyl-alpha-D-glucosamine + diphosphate [RHEA:13509]
  Cofactors: Mg(2+)
  Location: Cytoplasm
  Function: Catalyzes the last two sequential reactions in the de novo biosynthetic pathway for UDP-N-acetylglucosamine (UDP-GlcNAc). The C-terminal domain catalyzes the transfer of acetyl group from acetyl coenzyme A to glucosamine-1-phosphate (GlcN-1-P) to produce N-acetylglucosamine-1-phosphate (GlcNAc-1-P), which is converted into UDP-GlcNAc by the transfer of uridine 5-monophosphate (from uridine 5-triphosphate), a reaction catalyzed by the N-terminal domain.
  Evidence for the pathway: by sequence model

Sub-pathway: UDP-N-acetyl-alpha-D-glucosamine from N-acetyl-alpha-D-glucosamine 1-phosphate
Step 1 of 1: Bifunctional protein GlmU, gene glmU (BBR47_00980), UniProt C0ZHD4, EC 2.7.7.23, 2.3.1.157
  alpha-D-glucosamine 1-phosphate + acetyl-CoA = N-acetyl-alpha-D-glucosamine 1-phosphate + CoA + H(+) [RHEA:13725]
  N-acetyl-alpha-D-glucosamine 1-phosphate + UTP + H(+) = UDP-N-acetyl-alpha-D-glucosamine + diphosphate [RHEA:13509]
  Cofactors: Mg(2+)
  Location: Cytoplasm
  Evidence for the pathway: by sequence model
